Reaction: UDP-D-xylose + Quercetin 3-O-glucoside <-> UDP + Quercetin 3-O-[beta-D-xylosyl-(1->2)-beta-D-glucoside] (SABIO-RK)